Natural plant compounds inhibit neuroinflammation in ischemic stroke
Modulation of neuroinflammation by natural plant compounds: a promising approach for ischemic stroke. Pingping Niu, et al. Front Pharmacol. 2025;16(NA). PMC12313682, F1

Natural plant compounds inhibit neuroinflammation in ischemic stroke. Natural plant compounds inhibit the release of inflammatory mediators and the activation of pro-inflammatory cells through multiple pathways such as the NF-κB signaling pathway, Wnt/β-catenin pathway, STAT3/VEGF signaling pathway, PI3K/AKT signaling pathway, and JAK/STAT signaling pathway

Possible Homo sapiens genes, matched automatically to the figure's text: HMGB1, STAT3, TLR4, MYD88, TRAF6, IL1B, NLRP3, CCL2, MALAT1
